1-hydroxycarotenoid 3,4-desaturase
EC 1.3.99.27
Class: Oxidoreductases > Acting on the CH-CH group of donors > With unknown physiological acceptors
Systematic name: 1-hydroxy-1,2-dihydrolycopene:acceptor oxidoreductase
Also called: CrtD; hydroxyneurosporene desaturase; carotenoid 3,4-dehydrogenase; 1-hydroxy-carotenoid 3,4-dehydrogenase

Reaction
- 1-hydroxy-1,2-dihydrolycopene + acceptor = 1-hydroxy-3,4-didehydro-1,2-dihydrolycopene + reduced acceptor

Reactions in KEGG
- Rhodovibrin <=> Hydroxyspirilloxanthin (R07523)
- Chloroxanthin <=> Demethylspheroidene (R07534)
- 1-Hydroxy-1,2-dihydrolycopene + Acceptor <=> 3,4-Dehydrorhodopin + Reduced acceptor (R07520)

Substrates
- 1-hydroxy-1,2-dihydrolycopene; acceptor

Products
- 1-hydroxy-3,4-didehydro-1,2-dihydrolycopene; reduced acceptor

Pathways
- Carotenoid biosynthesis (map00906)
- Metabolic pathways (map01100)
- Biosynthesis of secondary metabolites (map01110)

Comment
- The enzymes from Rubrivivax gelatinosus and Rhodobacter sphaeroides prefer the acyclic carotenoids (e.g. 1-hydroxy-1,2-dihydroneurosporene, 1-hydroxy-1,2-dihydrolycopene) as substrates. The conversion rate for the 3,4-desaturation of the monocyclic 1'-hydroxy-1',2'-dihydro-gamma-carotene is lower [2,3]. The enzyme from the marine bacterium strain P99-3 shows high activity with the monocyclic carotenoid 1'-hydroxy-1',2'-dihydro-gamma-carotene [1]. The enzyme from Rhodobacter sphaeroides utilizes molecular oxygen as the electron acceptor in vitro [3]. However, oxygen is unlikely to be the natural electron acceptor under anaerobic conditions.

Orthologs
- 1-hydroxycarotenoid 3,4-desaturase (crtD, K09845)

History
- EC 1.3.99.27 created 2011

References
- Teramoto M et al. 1-Hydroxy monocyclic carotenoid 3,4-dehydrogenase from a marine bacterium that produces myxol. FEBS Lett 570:184-8 (2004) PMID:15251462
- Steiger S et al. Substrate specificity of the expressed carotenoid 3,4-desaturase from Rubrivivax gelatinosus reveals the detailed reaction sequence to spheroidene and spirilloxanthin. Biochem J 349:635-40 (2000) PMID:10880364
- Albrecht M et al. Purification and biochemical characterization of a hydroxyneurosporene desaturase involved in the biosynthetic pathway of the carotenoid spheroidene in Rhodobacter sphaeroides. J Bacteriol 179:7462-7 (1997) PMID:9393712
